Left side:
- histamine [histaminium] (inside): CHEBI:58432; formula C5H10N3, charge 1; SMILES [NH3+]CCc1c[nH]cn1
- 2 x H(+) [hydron] (outside): CHEBI:15378; formula H, charge 1; SMILES [H+]
Right side:
- histamine [histaminium] (outside): CHEBI:58432; formula C5H10N3, charge 1; SMILES [NH3+]CCc1c[nH]cn1
- 2 x H(+) [hydron] (inside): CHEBI:15378; formula H, charge 1; SMILES [H+]
Reaction SMILES (left to right): [NH3+]CCC1=CNC=N1.[H+].[H+]>>[NH3+]CCC1=CNC=N1.[H+].[H+]
Status: approved, transport across a membrane, chemically balanced.

Enzymes curated in Swiss-Prot (4 proteins, 4 organisms):
- Homo sapiens (Human): SLC18A2, Synaptic vesicular amine transporter (Q05940; physiological direction left-to-right; experimental; PMID:8860238)
- Rattus norvegicus (Rat): Slc18a2, Synaptic vesicular amine transporter (Q01827; physiological direction left-to-right; experimental; PMID:8606801, PMID:8860238)
- Bos taurus (Bovine): SLC18A2, Synaptic vesicular amine transporter (Q27963; physiological direction left-to-right; by similarity)
- Mus musculus (Mouse): Slc18a2, Synaptic vesicular amine transporter (Q8BRU6; physiological direction left-to-right; by similarity)

Literature: PMID:8606801, PMID:8860238, PMID:8125935

These participants make up RHEA:73755: histamine(in) + 2 H(+)(out) = histamine(out) + 2 H(+)(in)
